SGCD (Homo sapiens): relations recorded in Comparative Toxicogenomics Database

SGCD is affected by 17beta-estradiol [PMID 20660070]; 8-Br-cAMP [PMID 20147733]; Arsenic Trioxide [PMID 26705709]; Cuprizon [PMID 34122009]; N(alpha)-methyl-L-tryptophan [PMID 31054353]; Zinc deficiency [PMID 18356318]; aflatoxin B1 [PMID 27153756, 30157460]; all-trans-retinoic acid [PMID 21934132]; benzo[a]pyrene [PMID 27901495, 30157460]; bisphenol A [PMID 25181051, 27685785, 31601247]; butanal [PMID 26079696]; cadmium atom [PMID 21120746]; calcitriol [PMID 26485663]; cinnamaldehyde [PMID 19524605]; cisplatin [PMID 27392435]; clothianidin [PMID 31626844]; crocidolite asbestos [PMID 29523930]; doxorubicin [PMID 29803840, 30031762]; entinostat [PMID 27188386]; fulvestrant [PMID 31601247]; haloperidol [PMID 34122009]; nickel atom [PMID 24768652, 25583101]; paracetamol [PMID 26690555]; permethrin [PMID 37047231]; progesterone [PMID 20660070].
SGCD is affected by sunitinib [PMID 31533062]; trichostatin A [PMID 26705709]; triclosan [PMID 30510588]; valproic acid [PMID 29154799].